pelargonidin conjugates biosynthesis (MetaCyc pathway; reactions matched in BKMS-react)

- anthocyanin 6''-O-malonyltransferase (EC 2.3.1.171): malonyl-CoA + pelargonidin 3-O-beta-D-glucoside = CoA + pelargonidin 3-O-(6-O-malonyl-beta-D-glucoside)
   note: anthocyanin 6''-O-malonyltransferase; natural substrates
   ids: KEGG R06801; MetaCyc RXN-7834; BRENDA BS373741
-  (EC 2.4.1); anthocyanidin 3-O-glucoside 5-O-glucosyltransferase (EC 2.4.1.298): UDP-alpha-D-glucose + pelargonidin 3-O-beta-D-glucoside = UDP + pelargonidin 3,5-di-O-beta-D-glucoside
   note: natural substrates
   ids: KEGG R07874; MetaCyc RXN-7828; BRENDA BS422102
- cyanidin 3-O-rutinoside 5-O-glucosyltransferase (EC 2.4.1.116): UDP-alpha-D-glucose + pelargonidin 3-O-(6-O-alpha-L-rhamnosyl)-beta-D-glucoside = UDP + pelargonidin 3-O-(6-O-alpha-L-rhamnosyl)-beta-D-glucosyl-5-O-beta-D-glucoside
   note: cyanidin 3-O-rutinoside 5-O-glucosyltransferase; natural substrates
   ids: KEGG R06803; MetaCyc RXN-7832; BRENDA BS321997
-  (EC 2.4.1): Pelargonidin 3-O-glucoside + UDP-L-rhamnose <=> Pelargonidin 3-O-rutinoside + UDP
   note: enzymes not yet characterized; natural substrates
   ids: KEGG R06802; MetaCyc RXN-7830
-  (EC 2.3.1); anthocyanidin 3-O-glucoside 6''-O-acyltransferase (EC 2.3.1.215): Pelargonidin 3-O-glucoside + Caffeoyl-CoA <=> Pelargonidin 3-O-(6-caffeoyl-beta-D-glucoside) + CoA
   note: natural substrates
   ids: KEGG R07873; MetaCyc RXN-7997
-  (EC 2.3.1); anthocyanidin 3-O-glucoside 6''-O-acyltransferase (EC 2.3.1.215): Pelargonidin 3-O-glucoside + p-Coumaroyl-CoA <=> Pelargonidin 3-(6-p-coumaroyl)glucoside + CoA
   note: natural substrates
   ids: KEGG R07927; MetaCyc RXN-7998
Gene names in square brackets are Swiss-Prot proteins with that EC number.